ugt5e1 (ZFIN:ZDB-GENE-081105-106)
Organism: Danio rerio
Type: Gene Ontology causal activity model

Annotated activities:
- ugt5e1 has glucuronosyltransferase activity [PMID 24728488]